A compound

## Properties
Formula: C27H42O4
Exact mass: 430.3083
Mol weight: 430.62

## Reactions
7alpha,26-Dihydroxy-4-cholesten-3-one + 2 Oxygen + 2 NADPH + 2 H+ <=> this compound + 2 NADP+ + 3 H2O (R08725)
3beta,7alpha-Dihydroxy-5-cholestenoate + NAD+ <=> this compound + NADH + H+ (R08728, EC 1.1.1.181)

## Pathways
Primary bile acid biosynthesis (map00120)

## Classification
Lipids > ST  Sterol lipids > ST04 Bile acids and derivatives > ST0403 C27 bile acids, alcohols, and derivatives

The compound described above: 7alpha-Hydroxy-3-oxo-4-cholestenoate
KEGG compound C17337

## Cross-references
CAS: 115538-85-7
PubChem: 96023698
LIPIDMAPS: LMST04030149
J-GLOBAL: J676.107K
